# IMP dehydrogenase
KEGG ortholog K00088
Symbol: IMPDH, guaB
EC: 1.1.1.205

[Reactions catalysed]
- IMP + NAD+ + H2O <=> Xanthosine 5'-phosphate + NADH + H+ (R01130)
- 6-Thioinosine-5'-monophosphate + NAD+ + H2O <=> 6-Thioxanthine 5'-monophosphate + NADH + H+ (R08240)

[Pathways]
- Purine metabolism (map00230)
- Drug metabolism - other enzymes (map00983)
- Metabolic pathways (map01100)
- Biosynthesis of secondary metabolites (map01110)
- Nucleotide metabolism (map01232)

[Modules]
- Guanine ribonucleotide biosynthesis, IMP => GDP,GTP (M00050)

[Diseases]
- Retinitis pigmentosa (H00527)
- Leber congenital amaurosis (H00837)

[Functional classification]
- KEGG Orthology (KO) > Brite Hierarchies > Protein families: signaling and cellular processes > Exosome
- Enzymes > 1. Oxidoreductases > 1.1  Acting on the CH-OH group of donors > 1.1.1  With NAD+ or NADP+ as acceptor > 1.1.1.205  IMP dehydrogenase
- Exosome > Exosomal proteins > Exosomal proteins of haemopoietic cells  (B-cell, T-cell, DC-cell, reticulocyte, and mast cell)
- Exosome > Exosomal proteins > Exosomal proteins of breast cancer cells

[Genes in model organisms]
- Homo sapiens (human): IMPDH1, IMPDH2
- Mus musculus (house mouse): Impdh1, Impdh2
- Drosophila melanogaster (fruit fly): ras
- Caenorhabditis elegans (nematode): T22D1.3
- Saccharomyces cerevisiae (budding yeast): IMD2, IMD3, IMD4
- Arabidopsis thaliana (thale cress): AT1G16350, AT1G79470
- Escherichia coli K-12 MG1655: guaB
- Bacillus subtilis subsp. subtilis 168: guaB
- Rattus norvegicus (rat): Impdh2, Impdh1
- Danio rerio (zebrafish): impdh2, impdh1b, impdh1a
- Schizosaccharomyces pombe (fission yeast): gua1
- Oryza sativa japonica (Japanese rice): 4334308
- Mycobacterium tuberculosis H37Rv: guaB3, guaB2
- Pseudomonas aeruginosa PAO1: guaB
- Synechocystis sp. PCC 6803: guaB

[Cross-references]
- COG: COG0516 COG0517
- GO: 0003938

[References]
- Slee R and Bownes M. The raspberry locus encodes Drosophila inosine monophosphate dehydrogenase. Mol Gen Genet 248:755-66 (1995) PMID:7476879
